3-keto-steroid reductase (HSD17B7, UniProt P56937)

Organism: Homo sapiens
EC: 1.1.1.270; 1.1.1.62

Function
Responsible for the reduction of the keto group on the C-3 of sterols.

Reactions catalysed
3-Keto-4-methylzymosterol + NADPH => 4a-Methylzymosterol + NADP
3-Keto-4-methylzymosterol + NADP => 4a-Methylzymosterol + NADPH + Hydrogen Ion
5α-cholesta-8,24-dien-3-one + NADP => Zymosterol + Hydrogen Ion + NADPH
4α-methyl-5α-cholesta-8-en-3-one + NADPH + Hydrogen Ion => 4α-methyl-5α-cholesta-8-en-3-ol + NADP
5α-cholesta-8-en-3-one + Hydrogen Ion + NADPH => 5a-Cholest-8-en-3b-ol + NADP